cyanophycin primer-L-aspartate (cpd32550) in ModelSEED biochemistry

formula C34H57N16O16, charge -1, mass 945.922; SMILES NC(=[NH2+])NCCC[C@H](NC(=O)C[C@H](NC(=O)[C@H](CC(=O)N[C@@H](CCCNC(N)=[NH2+])C(=O)[O-])NC(=O)[C@@H]([NH3+])CC(=O)N[C@@H](CCCNC(N)=[NH2+])C(=O)[O-])C(=O)N[C@@H](CC(=O)[O-])C(=O)[O-])C(=O)[O-]; InChIKey XGIYQBSRCUVADZ-RBZZARIASA-M

MetaCyc CPD-14417

Formed in:
- ATP + L-Aspartate + [L-4-(L-arginin-2-N-yl)aspartate]3 <=> ADP + Phosphate + H+ + cyanophycin primer-L-aspartate (rxn46365, EC 6.3.2.29)
Consumed in:
- ATP + L-Arginine + cyanophycin primer-L-aspartate <=> ADP + Phosphate + Cyanophycin (rxn46344, EC 6.3.2.30)